# hsa-miR-520a-3p

Organism: Homo sapiens
Source: miRTarBase
Content: experimentally tested microRNA to target interactions; genes are those of the organism named

Repressed targets with strong evidence (8):
- CCND1 (cyclin D1): Luciferase reporter assay, qRT-PCR, Western blot (site ACCAUUCCAUUUCCAAGCACUUU); PMID 28123641
- CD44 (CD44 molecule (IN blood group)): Luciferase reporter assay, qRT-PCR, Western blot; PMID 28123641
- CDKN1A (cyclin dependent kinase inhibitor 1A): qRT-PCR, Luciferase reporter assay, Western blot; PMID 20190813
- HOXD8 (homeobox D8): Immunofluorescence, qRT-PCR, Western blot (site AGCACUU); PMID 27748920
- MAP3K2 (mitogen-activated protein kinase kinase kinase 2): Luciferase reporter assay, qRT-PCR, Western blot; PMID 25973317
- PFKP (phosphofructokinase, platelet): Luciferase reporter assay, qRT-PCR, Western blot (site TTATCAGCACTTT, AAAGUGCUUCCCUUUGGACUGU); PMID 23389994
- TGFBR2 (transforming growth factor beta receptor 2): Immunoblot, Luciferase reporter assay, qRT-PCR; PMID 28184932
- WEE1 (WEE1 G2 checkpoint kinase): PAR-CLIP, luciferasereporterassay, westernblotting, qrt-pcr; PMID 32606749

Weak evidence from CLASH, PMID 23622248 (1):
LCP1

Weak evidence from HITS-CLIP, PMID 19536157 (10):
- ACOX1 (acyl-CoA oxidase 1)
- ADAM17 (ADAM metallopeptidase domain 17)
- CDIPT (CDP-diacylglycerol--inositol 3-phosphatidyltransferase)
- FAHD1 (FAH domain containing oxaloacetate decarboxylase 1)
- FAM114A1 (family with sequence similarity 114 member A1)
- GOLGA2 (golgin A2)
- KBTBD6 (kelch repeat and BTB domain containing 6)
- MAPKAPK5 (MAPK activated protein kinase 5)
- ZBED1 (zinc finger BED-type containing 1)
- ZNF454 (zinc finger protein 454)

Weak evidence from HITS-CLIP, PMID 21572407 (1):
PCNX2

Weak evidence from HITS-CLIP, PMID 22927820 (7):
CCDC30, ENTPD4, HAS2, LIAS, MTMR9, SLC35F6, STAC2

Weak evidence from HITS-CLIP, PMID 23313552 (125):
- ABCG8 (ATP binding cassette subfamily G member 8)
- ABHD18 (abhydrolase domain containing 18)
- ACOT9 (acyl-CoA thioesterase 9)
- ANKS4B (ankyrin repeat and sterile alpha motif domain containing 4B)
- APEX2 (apurinic/apyrimidinic endodeoxyribonuclease 2)
- ASB16 (ankyrin repeat and SOCS box containing 16)
- ATP1B3 (ATPase Na+/K+ transporting subunit beta 3)
- BCAS4 (breast carcinoma amplified sequence 4)
- BHMT2 (betaine--homocysteine S-methyltransferase 2)
- BKGD (beta-keto-L-gulonate decarboxylase)
- C14orf119 (chromosome 14 open reading frame 119)
- C1orf50 (chromosome 1 open reading frame 50)
- CAPZA2 (capping actin protein of muscle Z-line subunit alpha 2)
- CCDC125 (coiled-coil domain containing 125)
- CCDC198 (coiled-coil domain containing 198)
- CCL5 (C-C motif chemokine ligand 5)
- CD28 (CD28 molecule)
- CEP104 (centrosomal protein 104)
- CFAP68 (cilia and flagella associated protein 68)
- CPT1A (carnitine palmitoyltransferase 1A)
- CXorf38 (chromosome X open reading frame 38)
- DCTN5 (dynactin subunit 5)
- DDI2 (DDI proteasomal shuttling factor 2)
- DNAJB13 (DnaJ heat shock protein family (Hsp40) member B13)
- DNAJB4 (DnaJ heat shock protein family (Hsp40) member B4)
- DNAL1 (dynein axonemal light chain 1)
- DRAXIN (dorsal inhibitory axon guidance protein)
- EIF2B2 (eukaryotic translation initiation factor 2B subunit beta)
- ESR2 (estrogen receptor 2)
- F2RL1 (F2R like trypsin receptor 1)
- FAAP24 (FA core complex associated protein 24)
- FKBP14 (FKBP prolyl isomerase 14)
- FOXRED2 (FAD dependent oxidoreductase domain containing 2)
- GDF5-AS1 (GDF5 antisense RNA 1)
- GEMIN8 (gem nuclear organelle associated protein 8)
- GNB5 (G protein subunit beta 5)
- GPR137B (G protein-coupled receptor 137B)
- GPRIN3 (GPRIN family member 3)
- GTF2H3 (general transcription factor IIH subunit 3)
- GTF2IRD2 (GTF2I repeat domain containing 2)
- GTF2IRD2B (GTF2I repeat domain containing 2B)
- H2BC11 (H2B clustered histone 11)
- HOOK3 (hook microtubule tethering protein 3)
- HS3ST1 (heparan sulfate-glucosamine 3-sulfotransferase 1)
- IRAK4 (interleukin 1 receptor associated kinase 4)
- ISCA2 (iron-sulfur cluster assembly 2)
- KCND3 (potassium voltage-gated channel subfamily D member 3)
- KCNK6 (potassium two pore domain channel subfamily K member 6)
- KLHL27 (kelch like family member 27)
- LDHD (lactate dehydrogenase D)
- LGSN (lengsin, lens protein with glutamine synthetase domain)
- LINC00598 (long independently transcribed non-coding RNA 598)
- LRIF1 (ligand dependent nuclear receptor interacting factor 1)
- LRRD1 (leucine rich repeats and death domain containing 1)
- LY6G5B (lymphocyte antigen 6 family member G5B)
- MAN2B2 (mannosidase alpha class 2B member 2)
- MANEAL (mannosidase endo-alpha like)
- METTL8 (methyltransferase 8, tRNA N3-cytidine)
- MINK1 (misshapen like kinase 1)
- MSH3 (mutS homolog 3)
- MSRB2 (methionine sulfoxide reductase B2)
- MTRFR (mitochondrial translation release factor in rescue)
- MYLK3 (myosin light chain kinase 3)
- MYO1F (myosin IF)
- MYPN (myopalladin)
- NOL9 (nucleolar protein 9)
- NUDT3 (nudix hydrolase 3)
- NUGGC (nuclear GTPase, germinal center associated)
- OCIAD1 (OCIA domain containing 1)
- ORAI2 (ORAI calcium release-activated calcium modulator 2)
- PARD3 (par-3 family cell polarity regulator)
- PDE4C (phosphodiesterase 4C)
- PDHB (pyruvate dehydrogenase E1 subunit beta)
- PIGO (phosphatidylinositol glycan anchor biosynthesis class O)
- PRPF4 (pre-mRNA splicing tri-snRNP complex factor PRPF4)
- PRXL2A (peroxiredoxin like 2A)
- PTGIS (prostaglandin I2 synthase)
- QRFPR (pyroglutamylated RFamide peptide receptor)
- RABGAP1L (RAB GTPase activating protein 1 like)
- RBM41 (RNA binding motif protein 41)
- RFK (riboflavin kinase)
- RNF115 (ring finger protein 115)
- RNF19B (ring finger protein 19B)
- RNF34 (ring finger protein 34)
- RPL14 (ribosomal protein L14)
- RTN2 (reticulon 2)
- SANBR (SANT and BTB domain regulator of CSR)
- SERINC1 (serine incorporator 1)
- SF3B3 (splicing factor 3b subunit 3)
- SGTB (small glutamine rich tetratricopeptide repeat co-chaperone beta)
- SH3BP5 (SH3 domain binding protein 5)
- SLC1A5 (solute carrier family 1 member 5)
- SLC25A33 (solute carrier family 25 member 33)
- SLC35F5 (solute carrier family 35 member F5)
- SLC6A4 (solute carrier family 6 member 4)
- SLC7A11 (solute carrier family 7 member 11)
- SPRING1 (SREBF pathway regulator in golgi 1)
- STX4 (syntaxin 4)
- SUGP1 (SURP and G-patch domain containing 1)
- SYNPO2L (synaptopodin 2 like)
- TENT4B (terminal nucleotidyltransferase 4B)
- THEM4 (thioesterase superfamily member 4)
- TIMM10 (translocase of inner mitochondrial membrane 10)
- TLR7 (toll like receptor 7)
- TMEM127 (transmembrane protein 127)
- TMOD3 (tropomodulin 3)
- TNIP3 (TNFAIP3 interacting protein 3)
- TRAF3IP2 (TRAF3 interacting protein 2)
- TRIOBP (TRIO and F-actin binding protein)
- TSPAN6 (tetraspanin 6)
- UBE2V2 (ubiquitin conjugating enzyme E2 V2)
- UBOX5 (U-box domain containing 5)
- USP15 (ubiquitin specific peptidase 15)
- VPS53 (VPS53 subunit of GARP complex)
- WWC1 (WW and C2 domain containing 1)
- XTBD1 (XRN2 binding domain containing 1)
- ZMAT3 (zinc finger matrin-type 3)
- ZNF174 (zinc finger protein 174)
- ZNF347 (zinc finger protein 347)
- ZNF426 (zinc finger protein 426)
- ZNF446 (zinc finger protein 446)
- ZNF578 (zinc finger protein 578)
- ZNF665 (zinc finger protein 665)
- ZNF7 (zinc finger protein 7)
- ZYG11A (zyg-11 family member A, cell cycle regulator)

Weak evidence from HITS-CLIP, PMID 23706177 (6):
RAB42, RMND1, WDR73, ABI2, N4BP2L2, ZNF785

Weak evidence from HITS-CLIP, PMID 23824327 (30):
APOH, C15orf40, CBX5, CHCHD5, CYB5A, DEGS1, ELOC, ESR1, FBXL2, FEM1A, GATAD1, GTF2H2C, H2BC8, ICA1L, LSM3, MELK, MFSD2A, OSTM1, PNRC1, POLM, POLR3F, RANGAP1, SEC23B, SLC35H1, SPCS1,
SPIB, SRCAP, TM4SF5, WDR53, ZNF554

Weak evidence from HITS-CLIP, PMID 24906430 (1):
MYH9

Weak evidence from HITS-CLIP, PMID 27418678 (11):
C17orf75, DNAAF10, ZNF786, OLAH, MPPE1, DCPH1, SON, SP2, FAM241A, LRRC58, MRPS10

Weak evidence from PAR-CLIP, HITS-CLIP, PMID 21572407 (1):
- ULK1 (unc-51 like autophagy activating kinase 1)

Weak evidence from PAR-CLIP, PMID 20371350 (16):
AGMAT, C18orf32, CCDC6, CLIP4, COX6B1, CRK, HAUS8, KBTBD2, KLHL21, NR2F2, POU2F1, PRRG4, PSD3, RBM12B, RPL17-C18orf32, ZBTB18

Weak evidence from PAR-CLIP, PMID 21572407 (34):
- GLO1 (glyoxalase I)
- FOXJ2 (forkhead box J2)
- TMEM100 (transmembrane protein 100)
- DAD1 (defender against cell death 1)
- SATB2 (SATB homeobox 2)
- EIF2S1 (eukaryotic translation initiation factor 2 subunit alpha)
- SIK1 (salt inducible kinase 1)
- TFAP4 (transcription factor AP-4)
- HOXB3 (homeobox B3)
- PRKACB (protein kinase cAMP-activated catalytic subunit beta)
- DNAJB14 (DnaJ heat shock protein family (Hsp40) member B14)
- RGMB (repulsive guidance molecule BMP co-receptor b)
- FAM89A (family with sequence similarity 89 member A)
- HSPA4L (heat shock protein family A (Hsp70) member 4 like)
- SH3GLB1 (SH3 domain containing GRB2 like, endophilin B1)
- F2RL3 (F2R like thrombin or trypsin receptor 3)
- PTPDC1 (protein tyrosine phosphatase domain containing 1)
- LCLAT1 (lysocardiolipin acyltransferase 1)
- LIN52 (lin-52 DREAM MuvB core complex component)
- DIS3L (DIS3 like exosome 3'-5' exoribonuclease)
- GDF11 (growth differentiation factor 11)
- MASTL (microtubule associated serine/threonine kinase like)
- FAABTP (fatty acid amide binding transmembrane protein)
- GATA6 (GATA binding protein 6)
- MBNL3 (muscleblind like splicing regulator 3)
- POLR3A (RNA polymerase III subunit A)
- HSPA13 (heat shock protein family A (Hsp70) member 13)
- SNAP47 (synaptosome associated protein 47)
- RHOC (ras homolog family member C)
- TNKS2 (tankyrase 2)
- MED17 (mediator complex subunit 17)
- SAMD8 (sterile alpha motif domain containing 8)
- ZNF805 (zinc finger protein 805)
- SAMD12 (sterile alpha motif domain containing 12)

Weak evidence from PAR-CLIP, PMID 22012620 (62):
ABHD15, ADAT2, ARL10, ATP6V1C1, AVL9, BRI3BP, BTG1, CCND2, CCSAP, CECR2, CLCN3, CUL3, DLGAP5, DPP8, DPYSL2, EEIG2, ELAVL2, ETNK1, EXO5, FBXL7, FHDC1, GALNT3, HABP4, HADHB, HAS3,
HIVEP2, HMBOX1, ICMT, IGF1R, INO80D, IRF2, KCNJ8, KLF3, KREMEN1, LEFTY1, LIMA1, MAP1B, MBNL1, MCUR1, NHSL2, NME6, PAK2, PALS1, PER1, PIGA, RASGEF1A, REST, RNASEH1, RPRD2, SAR1B,
SERF1A, SERF1B, SLAIN2, SUZ12, TIMM17A, TIPE1, TNFRSF10B, TXK, UNK, ZNF264, ZNF385A, ZNF532

Weak evidence from PAR-CLIP, PMID 22100165 (14):
- BACH1 (BTB domain and CNC homolog 1)
- MICA (MHC class I polypeptide-related sequence A)
- HIP1 (huntingtin interacting protein 1)
- ABLIM1 (actin binding LIM protein 1)
- IFFO1 (intermediate filament family orphan 1)
- TSR1 (TSR1 ribosome maturation factor)
- ITGA2 (integrin subunit alpha 2)
- EMC1 (ER membrane protein complex subunit 1)
- ATAD2 (ATPase family AAA domain containing 2)
- CADM2 (cell adhesion molecule 2)
- MACIR (macrophage immunometabolism regulator)
- SORCS2 (sortilin related VPS10 domain containing receptor 2)
- FAM9C (family with sequence similarity 9 member C)
- FGF7 (fibroblast growth factor 7)

Weak evidence from PAR-CLIP, PMID 22291592 (4):
DDR2, FEM1C, MORC1, SNX5

Weak evidence from PAR-CLIP, PMID 23446348 (72):
ELK4, RESF1, SBNO1, MED18, TMEM134, EFCAB11, MED16, DNAJC10, GRK7, BMP8B, PRIM1, MIXL1, DCTN6, GINS4, COX19, HMGB1, MFN1, CEP72, HYPK, TTC9, ZNF12, KCNMB1, GIGYF1, ZNF317, ZNF682,
PLA2G12A, YOD1, KIF6, CAVIN1, CYCS, CNKSR3, ZNF514, UBN2, NR2F6, BCL2L2, IFNAR2, QSOX1, CREBRF, FXYD5, AGO3, UBXN2A, YIPF4, HNRNPR, MFAP2, CRCP, IPO9, RAB11FIP1, CREB1, TAOK1, WSB1,
SOCS5, PARP1, CMPK1, KCNA7, TMEM38A, NR2C2, PDPK1, GPR157, GABPB1, FOXK1, NEK8, CRISPLD2, MCM7, FZD9, SLC28A1, C9orf40, FOXK2, SERF2, FANCA, GPR155, TNRC6B, NFIB

Weak evidence from PAR-CLIP, PMID 23592263 (28):
- APH1A (aph-1A gamma-secretase subunit)
- ARID4B (AT-rich interaction domain 4B)
- BLCAP (BLCAP apoptosis inducing factor)
- BSCL2 (BSCL2 lipid droplet biogenesis associated, seipin)
- CAPRIN2 (caprin family member 2)
- COX10 (cytochrome c oxidase assembly factor heme A:farnesyltransferase COX10)
- CSNK1A1 (casein kinase 1 alpha 1)
- DAZAP2 (DAZ associated protein 2)
- DUSP2 (dual specificity phosphatase 2)
- ERGIC2 (ERGIC and golgi 2)
- FHIP2A (FHF complex subunit HOOK interacting protein 2A)
- FZD6 (frizzled class receptor 6)
- KIAA0513 (KIAA0513)
- KIF13A (kinesin family member 13A)
- KPNA2 (karyopherin subunit alpha 2)
- LPAR2 (lysophosphatidic acid receptor 2)
- MARK2 (microtubule affinity regulating kinase 2)
- MIGA2 (mitoguardin 2)
- MKNK2 (MAPK interacting serine/threonine kinase 2)
- MYO1D (myosin ID)
- NR1D2 (nuclear receptor subfamily 1 group D member 2)
- RAB22A (RAB22A, member RAS oncogene family)
- SLC22A23 (solute carrier family 22 member 23)
- SPRED1 (sprouty related EVH1 domain containing 1)
- ZBTB33 (zinc finger and BTB domain containing 33)
- ZBTB34 (zinc finger and BTB domain containing 34)
- ZFYVE26 (zinc finger FYVE-type containing 26)
- ZNFX1 (zinc finger NFX1-type containing 1)

Weak evidence from PAR-CLIP, PMID 24398324 (3):
RBBP6, SUCO, TXNIP

Weak evidence from PAR-CLIP, PMID 26701625 (7):
SBF1, RAB3IP, KLHL8, PLEKHM1, SYNJ2BP, COX6C, KLHDC10

Weak evidence from PAR-CLIP, PMID 27292025 (14):
- NDUFAF3 (NADH:ubiquinone oxidoreductase complex assembly factor 3)
- DPP9 (dipeptidyl peptidase 9)
- VAMP3 (vesicle associated membrane protein 3)
- HNRNPUL1 (heterogeneous nuclear ribonucleoprotein U like 1)
- TRIM65 (tripartite motif containing 65)
- ZNF70 (zinc finger protein 70)
- DSTYK (dual serine/threonine and tyrosine protein kinase)
- LRCH3 (leucine rich repeats and calponin homology domain containing 3)
- KPNA6 (karyopherin subunit alpha 6)
- GRB10 (growth factor receptor bound protein 10)
- GCNT3 (glucosaminyl (N-acetyl) transferase 3, mucin type)
- SLC12A6 (solute carrier family 12 member 6)
- ISY1 (ISY1 spliceosome associated protein)
- AGO2 (argonaute RISC catalytic component 2)
